DCDC2
Organism: Homo sapiens
Identifier: Q9UHG0
Protein name: Doublecortin domain-containing protein 2

Regulation collected from pathway and interaction resources:
- AR (Androgen receptor) regulates transcription of DCDC2 [HTRIdb; PMID 20610535]
- E2F4 (Transcription factor E2F4) regulates transcription of DCDC2 [HTRIdb; PMID 17531812]
- EHF (ETS homologous factor) represses transcription of DCDC2 [ExTRI, SIGNOR, TRRUST, DoRothEA confidence D; PMID 22733135]

Intercellular roles and location: intracellular